A drug

Properties
  Formula: C54H69N11O10S2. (C2H4O2)x

Efficacy
  Antineoplastic, Antisecretory (hormone), Somatostatin receptor agonist

Diseases
  Acromegaly
  Gastroenteropancreatic neuroendocrine tumors

Targets
  SSTR2
  SSTR5

Pathways of the targets
  cAMP signaling pathway (hsa04024)
  Neuroactive ligand-receptor interaction (hsa04080)
  Growth hormone synthesis, secretion and action (hsa04935)
  Gastric acid secretion (hsa04971)

Class
  Hormonal agent
  DG01588  Somatostatin receptor agonist

The drug described above: Lanreotide acetate (JAN/USAN)
KEGG drug D04666
Also called: Somatuline (TN)

Classification
  Anatomical Therapeutic Chemical (ATC) classification > H SYSTEMIC HORMONAL PREPARATIONS, EXCL. SEX HORMONES AND INSULINS > H01 PITUITARY AND HYPOTHALAMIC HORMONES AND ANALOGUES > H01C HYPOTHALAMIC HORMONES > H01CB Somatostatin and analogues > H01CB03 Lanreotide
  USP drug classification > Antineoplastics > Antineoplastics, Other > Antineoplastics, Miscellaneous > Lanreotide
  USP drug classification > Hormonal Agents, Suppressant (Pituitary) > Lanreotide
  Therapeutic category of drugs in Japan > 2  Agents affecting individual organs > 24  Hormones > 249  Miscellaneous > 2499  Others
  Drug groups > Hormonal agent > DG01588  Somatostatin receptor agonist
  Target-based classification of drugs > G Protein-coupled receptors > Rhodopsin family > Somatostatin > SSTR2
  Target-based classification of drugs > G Protein-coupled receptors > Rhodopsin family > Somatostatin > SSTR5
  New drug approvals in the USA [br08319.html] > New molecular entities and new therapeutic biological products
  New drug approvals in Japan [br08318.html] > Drugs with new active ingredients
  New drug approvals in the USA, Europe and Japan [br08328.html] > Approval dates by FDA, EMA and PMDA

Comment
  Somatostatin analog
  Therapeutic category: 2499
  ATC code: H01CB03
  Product: D04666<JP/US>

Cross-references
  CAS: 127984-74-1
  PubChem: 47206506
